One subsystem of Koduru2022 - Lactobacillus casei subsp. casei ATCC 393 (BioModels MODEL2210190001), a genome-scale metabolic model of Lacticaseibacillus casei: 3 reactions and 2 genes.

reaction | equation | compartment | EC | gene rule | PMID
4-carboxymuconolactone decarboxylase | 2-Carboxy-2,5-dihydro-5-oxofuran-2-acetate -> 5-Oxo-4,5-dihydrofuran-2-acetate + CO2 + H+ | cytoplasm | 4.1.1.44 | COBRAProtein39 | -
3-carboxy-cis,cis-muconate cycloisomerase | 3-Carboxy-cis,cis-muconate + H+ <-> 4-Carboxymuconolactone | cytoplasm | 5.5.1.2 | COBRAProtein80 | -
4-carboxymuconolactone decarboxylase | 4-Carboxymuconolactone + H+ -> 5-Oxo-4,5-dihydrofuran-2-acetate + CO2 | cytoplasm | 4.1.1.44 | COBRAProtein39 | -

Subsystem: Benzoate degradation